# Sulfurtransferase tusE (tusE, b0969, UniProt P0AB18); also called tRNA 2-thiouridine synthesizing protein E

Organism: Escherichia coli K-12 MG1655
EC: 2.8.1.-
Location: Cytoplasm (Probable)
General function: Inorganic ion transport and metabolism
Specific function: Part of a sulfur-relay system required for 2-thiolation of 5-methylaminomethyl-2-thiouridine (mnm(5)s(2)U) at tRNA wobble positions. Could accept sulfur from tusD

## References
PMID 9278503, PMID 7567469, PMID 16738553, PMID 16387657, PMID 8905232, PMID 6376117